CellML model, repository biosimulations/biosimulations-physiome: A Detailed Computational Model for the Mammalian Circadian Clock

Publication: PMID 12775757

This CellML model runs in OpenCell to recreate the published results (figure 2A from the published paper, where KAC = 0.6nM). The model is a 1.1 modification of the orignal 1.0 model; it uses imports that are reusable in defining equations in the model. The model needs to be run for 160 hours with a step size of 0.1 hours, and MP, MB and MC are plotted. Ignore the first couple of oscillations as the model needs to stabilise. Please note that the model presented here is the extended version of the model which includes equations to define the role of REV-ERB-alpha in inhibiting the transcription of Bmal1. There are 19 equations and the parameters are listed as part of the Supplementary data set under Figure 8.
ABSTRACT: We present a computational model for the mammalian circadian clock based on the intertwined positive and negative regulatory loops involving the Per, Cry, Bmal1, Clock, and Rev-Erb alpha genes. In agreement with experimental observations, the model can give rise to sustained circadian oscillations in continuous darkness, characterized by an antiphase relationship between Per/Cry/Rev-Erbalpha and Bmal1 mRNAs. Sustained oscillations correspond to the rhythms autonomously generated by suprachiasmatic nuclei. For other parameter values, damped oscillations can also be obtained in the model. These oscillations, which transform into sustained oscillations when coupled to a periodic signal, correspond to rhythms produced by peripheral tissues. When incorporating the light-induced expression of the Per gene, the model accounts for entrainment of the oscillations by light-dark cycles. Simulations show that the phase of the oscillations can then vary by several hours with relatively minor changes in parameter values. Such a lability of the phase could account for physiological disorders related to circadian rhythms in humans, such as advanced or delayed sleep phase syndrome, whereas the lack of entrainment by light-dark cycles can be related to the non-24h sleep-wake syndrome. The model uncovers the possible existence of multiple sources of oscillatory behavior. Thus, in conditions where the indirect negative autoregulation of Per and Cry expression is inoperative, the model indicates the possibility that sustained oscillations might still arise from the negative autoregulation of Bmal1 expression.
The original paper reference is cited below:
Toward a detailed computational model for the mammalian circadian clock, Jean-Christophe Leloup and Albert Goldbeter, 2003,PNAS, 100, 7051-7056. PubMed ID: 12775757

Component MP
  values: MP_init = 0.1 nanomolar, vsP = 2.4 flux, vmP = 2.2 flux, kdmp = 0.02 first order rate constant, KAP = 0.6 nanomolar, KmP = 0.3 nanomolar
Component MC
  values: MC_init = 1.2 nanomolar, vsC = 2.2 flux, vmC = 2 flux, kdmc = 0.02 first order rate constant, KAC = 0.6 nanomolar, KmC = 0.4 nanomolar
Component MB
  values: MB_init = 9 nanomolar, vsB = 1.8 flux, vmB = 1.3 flux, kdmb = 0.02 first order rate constant, KIB = 2.2 nanomolar, KmB = 0.4 nanomolar
Component MR
  values: MR_init = 1.5 nanomolar, vsR = 1.6 flux, vmR = 1.6 flux, kdmr = 0.02 first order rate constant, KAR = 0.6 nanomolar, KmR = 0.4 nanomolar
Component PC
  values: PC_init = 0.1 nanomolar
Component CC
  values: CC_init = 0.1 nanomolar
Component RC
  values: RC = 0.1 nanomolar
  d(RC)/dtime = ksR * MR + k10 * RN - (k9 * RC + vdRC * RC / (Kd + RC) + kdn * RC)
Component PCP
  values: PCP_init = 0.1 nanomolar
Component CCP
  values: CCP_init = 0.1 nanomolar
Component PCC
  values: PCC = PCC_init nanomolar, PCC_init = 0.1 nanomolar
  d(PCC)/dtime = V2PC * PCCP / (Kdp + PCCP) + k3 * PC * CC + k2 * PCN - (V1PC * PCC / (Kp + PCC) + k4 * PCC + k1 * PCC + kdn * PCC)
Component PCN
  values: PCN_init = 0.1 nanomolar
Component RN
  values: RN = RN_init nanomolar, RN_init = 0.1 nanomolar, one = 1 nanomolar
  d(RN)/dtime = k9 * RC - (k10 * RN + vdRN * RN / (Kd + RN) + kdn * RN)
Component PCCP
  values: PCCP_init = 0.1 nanomolar
Component PCNP
  values: PCNP_init = 0.1 nanomolar
Component BC
  values: BC = BC_init nanomolar, BC_init = 0.1 nanomolar
  d(BC)/dtime = V2B * BCP / (Kdp + BCP) + k6 * BN + ksB * MB - (V1B * BC / (Kp + BC) + k5 * BC + kdn * BC)
Component BCP
  values: BCP_init = 0.1 nanomolar
Component BN
  values: BN_init = 0.1 nanomolar
Component BNP
  values: BNP_init = 0.1 nanomolar
Component IN
  values: IN = IN_init nanomolar, IN_init = 0.1 nanomolar
  d(IN)/dtime = k7 * BN * PCN - (k8 * IN + vdIN * IN / (Kd + IN) + kdn * IN)
Component model_parameters
  values: k1 = 0.8 first order rate constant, k2 = 0.4 first order rate constant, k3 = 0.8 second order rate constant, k4 = 0.4 first order rate constant, k5 = 0.8 first order rate constant, k6 = 0.4 first order rate constant, k7 = 1 second order rate constant, k8 = 0.2 first order rate constant, k9 = 0.8 first order rate constant, k10 = 0.4 first order rate constant, kdnc = 0.02 first order rate constant, kdn = 0.02 first order rate constant, ksB = 0.32 first order rate constant, ksC = 3.2 first order rate constant, ksP = 1.2 first order rate constant, ksR = 1.7 first order rate constant, m = 2, n = 2, h = 2, Kd = 0.3 nanomolar, Kdp = 0.1 nanomolar, Kp = 1.006 nanomolar, V1B = 1.4 flux, V1C = 1.2 flux, V1P = 9.6 flux, V1PC = 2.4 flux, V2B = 0.2 flux, V2C = 0.2 flux, V2P = 0.6 flux, V2PC = 0.2 flux, V3B = 1.4 flux, V3PC = 2.4 flux, V4B = 0.4 flux, V4PC = 0.2 flux, vdBC = 3 flux, vdBN = 3 flux, vdCC = 1.4 flux, vdIN = 1.6 flux, vdPC = 3.4 flux, vdPCC = 1.4 flux, vdPCN = 1.4 flux, vdRC = 4.4 flux, vdRN = 0.8 flux